A compound

Properties:
  Formula: C31H46O10
  Exact mass: 578.3091
  Mol weight: 578.69

The compound described above: Oscillatoxin A
KEGG compound C16771

Cross-references:
  CAS: 66671-95-2
  PubChem: 96023295
  ChEBI: 80718
  KNApSAcK: C00046842
  NIKKAJI: J20.000J
